Organism: Pseudomonas aeruginosa PAO1
Location: Unknown
Specific function: adenyl nucleotide binding

## Gene Ontology
Function: adenyl nucleotide binding

Protein: conserved hypothetical protein (PA2159)